# Homoisocitrate dehydrogenase, mitochondrial (LYS12, YIL094C, UniProt P40495)

Organism: Saccharomyces cerevisiae S288C
EC: 1.1.1.87
Location: Mitochondrion
General function: Involved in magnesium ion binding
Specific function: Catalyzes the NAD(+)-dependent conversion of homoisocitrate to alpha-ketoadipate

## Pathways
Citric Acid Cycle 1434561204 (PW000970); TCA Cycle (PW002377); lysine metabolism (PW002420); Lysine biosynthesis (ec00300)

## Reactions
Isocitric acid + NAD => Oxoglutaric acid + Carbon dioxide + NADH + hydron
(1R,2S)-homoisocitrate + NAD => Carbon dioxide + NADH + Oxoadipic acid
NAD + Homoisocitric acid <=> NADH + 2-Oxaloglutaric acid + hydron

## Metabolites
Isocitric acid; NAD; Oxoadipic acid; NADH; Homoisocitric acid; Oxoglutaric acid; NAD(+); 2-Oxaloglutaric acid; hydron; Carbon dioxide; (1R,2S)-homoisocitrate

## Gene Ontology
Function: binding; nucleotide binding; ion binding; cation binding; metal ion binding; oxidoreductase activity; magnesium ion binding; oxidoreductase activity, acting on CH-OH group of donors; oxidoreductase activity, acting on the CH-OH group of donors, NAD or NADP as acceptor; NAD or NADH binding; catalytic activity
Process: metabolic process; oxidation reduction

## References
PMID 9169870, PMID 4284830, PMID 4395693, PMID 3939712, PMID 8962070, PMID 14562095, PMID 14562106, PMID 14576278, PMID 18407956